One subsystem of Curated model of A. baumannii AB5075 (BioModels MODEL2406250009), a genome-scale metabolic model of Acinetobacter baumannii AB5075: 5 reactions and 7 genes.
The model assigns no subsystems; reactions are grouped by the KEGG pathway of their KEGG reaction, so a group may be only a fragment of its pathway.

- H2O + NAD+ + Benzaldehyde => 2 H+ + NADH + Benzoate in the cytosol. Benzaldehyde dehydrogenase (EC 1.2.1.29, 1.2.1.28), no gene assigned.
- (S)-3-Hydroxybutanoyl-CoA <=> Crotonoyl-CoA + H2O in the cytosol. 3-hydroxyacyl-CoA dehydratase (3-hydroxybutanoyl-CoA) (EC 4.2.1.55, 4.2.1.150, 4.2.1.17), encoded by ABUW_3572 or ABUW_0488 or ABUW_3307 or ABUW_3779.
- H2O + NAD+ + Vanillin => 2 H+ + NADH + Vanillate in the cytosol. VanillinNAD oxidoreductase (EC 1.2.1.67), encoded by ABUW_2779.
- H+ + NADH + O2 + Vanillate => Formaldehyde + H2O + NAD+ + 3,4-Dihydroxybenzoate in the cytosol. Vanillateoxygen oxidoreductase  demethylating (EC 1.14.13.82), encoded by ABUW_2773 and ABUW_2774.
- H2O + NAD+ + 4-Hydroxybenzaldehyde => 4-Hydroxybenzoate + 2 H+ + NADH in the cytosol. 4-hydroxybenzaldehyde dehydrogenase (EC 1.2.1.64, 1.2.1.28), encoded by ABUW_2779.

Subsystem: Aminobenzoate degradation